Reaction: FMNH2 (MNXM1107623) + 2 H(+) (MNXM1) + 4-hydroxyphenylglyoxylate (MNXM2085) = (S)-4-hydroxymandelate (MNXM1301) + FMN (MNXM1364147)
Mass and charge balanced.

The same reaction in each source database:
- ModelSEED: FMN + (S)-4-Hydroxymandelate = FMNH2 + 4-Hydroxybenzoylformate

Names: R06633

Source identifiers: ModelSEED rxn04482
MetaNetX MNXR134697
